Pregnenolone
Macaca fascicularis, Comparative Toxicogenomics Database, MeSH D011284

Pregnenolone analog results in decreased activity of protein:
- CYP17A1 (PMID 11836100)

Effects on cell and tissue processes:
- [Ketoconazole affects steroid biosynthetic process] which results in increased abundance of Pregnenolone, in Blood (PMID 31474739)
